Pathway figure: The effect of B
Paper: Protective Effects of Bifidobacterium Breve MCC1274 as a Novel Therapy for Alzheimer’s Disease. Mona Abdelhamid, et al. Nutrients. 2025 Feb;17(3). PMC11820889, F1
Possible Homo sapiens genes, matched automatically to the figure's text: PRRT2, PRKCA, PRKCB, PRKCD, PRKCE, PRKCG, PRKCH, PRKCI, PRKCQ, PRKCZ, PRKD3, MAPK3, HIF1A, ADAM10, AKT1, AKT2, AKT3, MAPK8, MAPK9, MAPK10, EPHB2, MAPK1, GSK3A, GSK3B, MAPT

Caption: Summary of the effect of B. breve MCC1274 on AppNL–G–F and WT Mice. (A) In 6-month-old AppNL–G–F mice, oral supplementation with B. breve MCC1274 alleviated cognitive dysfunction and reduced Aβ deposition by increasing the ADAM10 protein level in the hippocampus. This treatment also helped alleviate neuroinflammation and improved synaptic density. (B) In WT mice, supplementation with B. breve MCC1274 decreased levels of soluble Aβ42 and PS1 proteins through the Akt/GSK–3β signaling pathway. It also attenuated microglial activation and inhibited tau phosphorylation, which may enhance synaptic function. (C) In 17–month–old AppNL–G–F mice, administration of B. breve MCC1274 may provide ameliorative effects by reducing chronic stress. This is achieved by inhibiting tau hyperphosphorylation through the p–JNK and p–ERK pathways, as well as improving synaptic density
